MNXR111350: malonyl-CoA:isoflavone-7-O-beta-D-glucoside 6''-O-malonyltransferase

Reaction: malonyl-CoA (MNXM1106093) + genistein 7-O-beta-D-glucoside (MNXM1371298) + 2 H(+) (MNXM1) = malonylgenistin (MNXM1370233) + CoA (MNXM727276)
Mass and charge balanced.
Compounds:
- malonyl-CoA (MNXM1106093; chebi:57384), C24H33N7O19P3S, charge -5, SMILES CC(C)(COP(=O)([O-])OP(=O)([O-])OC[C@H]1O[C@@H](N2C=NC3=C2N=CN=C3N)[C@H](O)[C@@H]1OP(=O)([O-])[O-])[C@@H](O)C(=O)NCCC(=O)NCCSC(=O)CC(=O)[O-]
- genistein 7-O-beta-D-glucoside (MNXM1371298; chebi:140305), C21H19O10, charge -1, SMILES O=C1C(C2=CC=C(O)C=C2)=COC2=CC(O[C@@H]3O[C@H](CO)[C@@H](O)[C@H](O)[C@H]3O)=CC([O-])=C12
- H(+) (MNXM1; mnx:PROTON), H, charge 1, SMILES [H+]
- malonylgenistin (MNXM1370233; chebi:80372), C24H22O13, charge 0, SMILES O=C(O)CC(=O)OC[C@H]1O[C@@H](OC2=CC(O)=C3C(=O)C(C4=CC=C(O)C=C4)=COC3=C2)[C@H](O)[C@@H](O)[C@@H]1O
- CoA (MNXM727276; chebi:57287), C21H32N7O16P3S, charge -4, SMILES CC(C)(COP(=O)([O-])OP(=O)([O-])OC[C@H]1O[C@@H](N2C=NC3=C2N=CN=C3N)[C@H](O)[C@@H]1OP(=O)([O-])[O-])[C@@H](O)C(=O)NCCC(=O)NCCS
EC numbers: 2.3.1.115 (isoflavone-7-O-beta-glucoside 6''-O-malonyltransferase)

The same reaction in each source database:
- KEGG R07757 (malonyl-CoA:isoflavone-7-O-beta-D-glucoside 6''-O-malonyltransferase): Genistin + Malonyl-CoA <=> Malonylgenistin + CoA
- MetaCyc RXN-3583: malonyl-CoA + genistin => malonylgenistin + coenzyme A
- ModelSEED rxn07571 (malonyl-CoA:isoflavone-7-O-beta-D-glucoside 6''-O-malonyltransferase; R07757; malonyl-CoA:isoflavone-7-O-beta-D-glucoside 6"-O-malonyltransferase): Malonyl-CoA + Genistin = CoA + Malonylgenistin
- ModelSEED rxn43818: Malonyl-CoA + genistin = CoA + Malonylgenistin
